Pathway figure: Will the Real Cholesterol Transporter Please Stand Up
Paper: Will the Real Cholesterol Transporter Please Stand Up. Eric L. Klett, et al. Science. 2004 Feb 20;303(5661):1149-1150. PMC1237009
Text mining of the figure suggests these Homo sapiens genes: NPC1L1, ABCG5, ABCG8, TG, ACAT2, ARF1, ABCA1

Caption: NPC1L1, expressed at the apical surface of enterocytes, may be the transporter that selectively absorbs dietary cholesterol (C) from micelles in the lumen of the small intestine, a step that is blocked by the drug ezetimibe. We propose a model for NPC1L1 action, in which this transporter permits the uptake of cholesterol (and noncholesterol sterols) into vesicles that then move through a subapical endosomal sorting compartment (). Mutations in either of the transporters ABCG5 or ABCG8 cause the hyperabsorption of dietary plant sterols (PS) and other noncholesterol sterols from the small intestine, resulting in the human disease sitosterolemia (, ). The endosomal sorting compartment allows cholesterol to progress to the endoplasmic reticulum (ER), where it is esterified (CE) by ACAT-2 and then transferred to chylomicrons (pink) ready for secretion into the bloodstream; plant sterols are shunted through a pathway resulting in their transport back to the gut lumen via ABCG5 and ABCG8. Cholesterol that is synthesized de novo is also esterified by ACAT-2 and enters chylomicrons (). Mutations in the microsomal triglyceride transfer protein (MTP) result in the human disorder abetalipoproteinemia characterized by secretion of chylomicrons (). When bound to the protein disulfide isomerase, MTP transfers neutral lipids into newly formed chylomicrons in the ER, a necessary step in the pathway of lipid secretion. Mutations in the small guanosine triphosphatase (GTPase) Sar1, which is involved in trafficking of chylomicrons in the ER, causes chylomicron retention disease (). Although no human disease has been linked to ARF-1 (ADP-ribosylation factor 1), this GTPase appears to be important for lipoprotein secretion by regulating vesicle budding from the Golgi (). The parts played by SRB1 (scavenger receptor type B1), expressed on the apical and basolateral enterocyte surface, and ABCA1, expressed on the basolateral enterocyte surface, remain unclear. (TG, triglyceride; B48, apolipoprotein B48; HDL, high density lipoprotein.)
